Reaction: Uracil + O-acetyl-L-serine = Isowillardiine + H(+) + acetate
Mass and charge balanced.
Compounds:
- Uracil (MNXM1368457; seedM:cpd00092), C4H4N2O2, charge 0, SMILES O=C1CC=NC(=O)N1
- O-acetyl-L-serine (MNXM418; chebi:58340), C5H9NO4, charge 0, SMILES CC(=O)OC[C@H]([NH3+])C(=O)[O-]
- Isowillardiine (MNXM18779; chebi:6072), C7H9N3O4, charge 0, SMILES N[C@@H](CN1C(=O)C=CNC1=O)C(=O)O
- H(+) (MNXM1; mnx:PROTON), H, charge 1, SMILES [H+]
- acetate (MNXM26; chebi:30089), C2H3O2, charge -1, SMILES CC(=O)[O-]

The same reaction in each source database:
- ModelSEED: Uracil + O-Acetyl-L-serine = Acetate + H+ + Isowillardiine

Names: RXN-7543.c; uracilylalanine synthase
EC numbers: 2.5.1.53 (uracilylalanine synthase)
Source identifiers: ModelSEED rxn24305
MetaNetX MNXR197086
